Reaction: Phosphatidic acid (homo sapiens) (MNXM1107824) + N-tetradecanoylethanolamine (MNXM62840) = PE(12:0/0:0) (MNXM32692) + H2O (WATER)
Not balanced or not checked.

The same reaction in each source database:
- BiGG: Phosphatidic acid (homo sapiens) + C14:0-Ethanolamide, Tetradecanoyl Ethanolamide = H2O H2O + 1-Didecanoylglycerophosphoethanolamine (C12:0 Pe)

Names: Formation of C14:0-Ethanolamide

Source identifiers: BiGG TETDECAETH
MetaNetX MNXR162943
